Pathway figure: Nef-mediated activation of Itk requires Nef homodimers
Paper: Structure, function, and inhibitor targeting of HIV-1 Nef-effector kinase complexes. Ryan P. Staudt, et al. J Biol Chem. 2020 Oct 30;295(44):15158-15171. PMC7606690, F4
Automatic matches of the figure's words to Homo sapiens gene names (unchecked): ITK, CD4, LCK, CA1

Caption: Nef-mediated activation of Itk requires Nef homodimers. A, Nef recruits Itk to the cytoplasmic face of the plasma membrane and induces 2:2 Nef·Itk complex formation. Regulatory domain displacement and kinase domain juxtaposition induces constitutive kinase activation through trans-autophosphorylation. Dimerization-defective Nef mutants still interact with Itk at the membrane but form inactive 1:1 complexes. 3, Src homology 3 domain; 2, Src homology 2 domain; K, kinase domain; P, activation loop phosphorylation. B, activation of the T-cell receptor complex normally requires antigen-loaded MHC molecules from an antigen-presenting cell. The MHC-bound receptor then activates the Src-family kinase Lck, which is associated with the cytosolic tail of CD4. Lck phosphorylates and activates Itk, which in turn activates phospholipase Cγ (PLCγ) by direct phosphorylation. Phospholipase Cγ generates diacylglycerol (DAG) and inositol triphosphate (IP3) via hydrolysis of membrane phosphatidylinositol 4,5-bisphosphate (PIP2), leading to activation of protein kinase Cθ (PKCθ) and the calcium-dependent protein-serine/threonine phosphatase, calcineurin (Cal). Protein kinase Cθ promotes activation of NF-κB via the CARMA1/BCL10/MALT1 complex (not shown), whereas calcineurin dephosphorylates NFAT to drive nuclear localization. The NF-κB and NFAT transcription factors both enhance transcription of the integrated HIV-1 provirus early in the viral life cycle (). Direct activation of Itk by Nef at the membrane downstream of the TCR may promote viral transcription through this pathway (see “Nef and Tec-family kinases”). LTR, long terminal repeat.
